(R)-5-Diphosphomevalonate
KEGG compound C01143
Also called: (R)-5-Diphosphomevalonic acid

## Properties
* Formula: C6H14O10P2
* Exact mass: 308.0062
* Mol weight: 308.12

## Reactions
* ATP + (R)-5-Diphosphomevalonate <=> ADP + Orthophosphate + Isopentenyl diphosphate + CO2 (R01121, EC 4.1.1.33)
* ATP + (R)-5-Phosphomevalonate <=> ADP + (R)-5-Diphosphomevalonate (R03245, EC 2.7.4.2)

## Pathways
* Terpenoid backbone biosynthesis (map00900)
* Biosynthesis of terpenoids and steroids (map01062)
* Metabolic pathways (map01100)
* Biosynthesis of secondary metabolites (map01110)

## Modules
* C5 isoprenoid biosynthesis, mevalonate pathway (M00095)

## Classification
* Lipids > FA  Fatty acyls > FA01 Fatty Acids and Conjugates > FA0105 Hydroxy fatty acids

## Cross-references
* PubChem: 4374
* ChEBI: 15899
* LIPIDMAPS: LMFA01050416
* KNApSAcK: C00007615
* PDB-CCD: DP6[PDBj]
* J-GLOBAL: J2.731.654I
